Cmtm4 mouse PMID:36271145
GO-CAM causal activity model. Organism: Mus musculus.

Activities:
1. activity of Cmtm4 [PMID 36271145]
   is causally upstream of or within step 2 (glycoprotein biosynthetic process) [PMID 36271145]
2. glycoprotein biosynthetic process
   input: Il17rc [PMID 36271145]
3. activity of Cmtm4 [PMID 36271145]
   is causally upstream of or within regulation of protein complex stability [PMID 36271145]
4. activity of Cmtm4 [PMID 36271145]
   is causally upstream of or within immune response [PMID 36271145]
5. activity of Cmtm4 [PMID 36271145]
   is causally upstream of or within step 6 (intracellular protein localization) [PMID 36271145]
6. intracellular protein localization
   input: Il17rc [PMID 36271145]
7. activity of Cmtm4 [PMID 36271145]
   is causally upstream of or within protein-containing complex assembly [PMID 36271145]
8. activity of Cmtm4 [PMID 36271145]
   is causally upstream of or within leukocyte migration involved in inflammatory response [PMID 36271145]
9. protein binding, enabled by Cmtm4 [PMID 36271145]
10. protein binding, enabled by Il17rc [PMID 36271145]
Other statements:
- Cmtm4 (part of plasma membrane signaling receptor complex) [PMID 36271145]

Gene products: Cmtm4, Il17rc